MNXR131266: 2,6-dioxo-6-phenylhexa-3-enoate hydrolase

Reaction: propanoate + (2E)-2-hydroxypenta-2,4-dienoate = 2-Hydroxy-6-oxo-6-ethyl-2,4-dienoate + H2O
Not balanced or not checked.
EC numbers: 3.1.1; 3.7.1.8 (2,6-dioxo-6-phenylhexa-3-enoate hydrolase)

The same reaction in each source database:
- SABIO-RK 12370: H2O + 2-Hydroxy-6-oxo-6-ethyl-2,4-dienoate = Propanoate + 2-Hydroxy-2,4-pentadienoate
